Activation of specific nuclear receptors, PPAR-gamma activation leads to increased adipogenesis
Key event relationship 1609, AOP-Wiki
Upstream event: Activation of specific nuclear receptors, PPAR-gamma activation
Downstream event: increased adipogenesis

Part of:
- Epigenetic modification of PPARG leading to adipogenesis (AOP 72)